Organism: Brucella suis biovar 1 (strain 1330)

Sub-pathway: L-ornithine and urea from L-arginine
Step 1 of 1: Arginase, gene arcB (BRA0900), UniProt P0A2Y0, EC 3.5.3.1
  L-arginine + H2O = urea + L-ornithine [RHEA:20569]
  Cofactors: Mn(2+)
  Function: Catalyzes the hydrolysis of L-arginine into urea and L-ornithine.
  Evidence for the pathway: by similarity

Pathway: urea cycle (nitrogen metabolism) in Brucella suis biovar 1 (strain 1330).
